3-hydroxypropanoate/4-hydroxybutanate cycle

Organisms with evidence: Escherichia coli str. K-12 substr. MG1655, Metallosphaera sedula, Chloroflexus aurantiacus, Ureibacillus massiliensis, Candida albicans SC5314, Sulfurisphaera tokodaii, Cereibacter sphaeroides, Haloarcula marismortui, Homo sapiens, Rattus norvegicus, Acidianus brierleyi, Propionibacterium freudenreichii subsp. shermanii, Clostridium kluyveri, Pyrobaculum neutrophilum V24Sta, Arabidopsis thaliana, Nitrosopumilus maritimus, Clostridium aminobutyricum, Clostridium acetobutylicum, Pseudomonas putida, Methylibium petroleiphilum PM1, Clostridium beijerinckii, Pseudomonas simiae, Enterococcus faecalis, Cupriavidus necator, Clostridium acetobutylicum ATCC 824, Saccharomyces cerevisiae, Methanothermococcus thermolithotrophicus, Mycobacterium tuberculosis H37Rv, Flaveria bidentis, Methanothermobacter thermautotrophicus str. Delta H, Zea mays, Parasynechococcus marenigrum WH 8102
Source: MetaCyc
The source copy stores no step order; order and directions below are inferred from shared metabolites.

Reaction steps:
1. 3-oxopropanoate + NADPH + H+ => 3-hydroxypropanoate + NADP+ (EC 1.1.1.298; RXN-8974)
   enzyme: malonic semialdehyde reductase [Escherichia coli], encoded by rutE (b1008)
   enzyme: malonic semialdehyde reductase [Escherichia coli], encoded by ydfG (b1539); located in cytosol
   enzyme: malonate semialdehyde reductase [Metallosphaera sedula], encoded by Msed_1993 (A4YI81)
   enzyme: 3-hydroxypropionate:NADP+ oxidoreductase [Chloroflexus aurantiacus], encoded by mcr (A9WIU3)
   enzyme: malonic semialdehyde reductase [Ureibacillus massiliensis], encoded by pydE (A0A0A3J5T1)
   follows step 17
2. 3-hydroxypropanoate + ATP + coenzyme A => 3-hydroxypropanoyl-CoA + AMP + diphosphate (EC 6.2.1.36; RXN-9086)
   enzyme: 3-hydroxypropionyl-CoA synthetase [Metallosphaera sedula], encoded by Msed_1456
   enzyme: 3-hydroxypropionate:CoA ligase, gene not recorded (protein propionyl-CoA synthase subunit)
   enzyme: 3-hydroxypropionate:CoA ligase [Chloroflexus aurantiacus], encoded by pcs (Q8VRG6)
3. 3-hydroxypropanoyl-CoA <=> acryloyl-CoA + H2O (EC 4.2.1.116; RXN-6383)
   enzyme: 3-hydroxypropionyl-CoA dehydratase, gene not recorded (protein propionyl-CoA synthase subunit)
   enzyme: D-specific acryloyl-CoA hydratase [Candida albicans SC5314], encoded by FOX2 (A0A1D8PJ13); located in peroxisome
   enzyme: 3-hydroxypropionyl-CoA dehydratase [Metallosphaera sedula], encoded by Msed_2001
   enzyme: 3-hydroxypropionyl-CoA dehydratase [Chloroflexus aurantiacus], encoded by pcs (Q8VRG6)
4. acryloyl-CoA + NADPH + H+ => propanoyl-CoA + NADP+ (EC 1.3.1.84; RXN-9087)
   enzyme: acrylyl-CoA reductase, gene not recorded (protein propionyl-CoA synthase subunit)
   enzyme: acrylyl-CoA reductase [Sulfolobus tokodaii], encoded by acr (STK_04800); cofactors: Zn2+
   enzyme: acrylyl-CoA reductase [Escherichia coli], encoded by yhdH (b3253); located in cytosol
   enzyme: acrylyl-CoA reductase [Chloroflexus aurantiacus], encoded by pcs (Q8VRG6)
5. ATP + propanoyl-CoA + hydrogencarbonate <=> H+ + (S)-methylmalonyl-CoA + phosphate + ADP (EC 6.4.1.3; PROPIONYL-COA-CARBOXY-RXN)
   enzyme: propionyl CoA carboxylase [Metallosphaera sedula], encoded by Msed_1375 (A4YGI1) + Msed_0148 (A4YD23) + Msed_0147 (A4YD22); cofactors: biotin; inhibited by coenzyme A, succinyl-CoA, malonyl-CoA
   enzyme: propionyl-CoA carboxylase [Cereibacter sphaeroides], encoded by pccA (Q3J4D9) + pccB (RHOS4_07730)
   enzyme: propionyl-CoA carboxylase [Haloarcula marismortui], encoded by pccB (Q5UWC0)
   enzyme: propionyl-CoA carboxylase [Chloroflexus aurantiacus], encoded by Caur_3435 (A9WKJ2) + Caur_2034 (A9WEI4)
   enzyme: propionyl-CoA carboxylase [Homo sapiens], encoded by PCCA (P05165); located in mitochondrion
   enzyme: propionyl-CoA carboxylase [Rattus norvegicus], encoded by Pcca (P14882) + Pccb (P07633); cofactors: biotin
   enzyme: propionyl-CoA carboxylase, gene not recorded; inhibited by K+, Na+
   enzyme: propionyl CoA carboxylase [Acidianus brierleyi], encoded by accB (Q877I4) + accC (Q877I5) + pccB (Q877I3); cofactors: biotin
   enzyme: propionyl-CoA carboxylase [Homo sapiens], encoded by PCCB (Q96CX0); located in cytoplasm, mitochondrion
6. (S)-methylmalonyl-CoA <=> (R)-methylmalonyl-CoA (EC 5.1.99.1; METHYLMALONYL-COA-EPIM-RXN)
   enzyme: methylmalonyl-CoA epimerase [Chloroflexus aurantiacus], encoded by mcee (A9WGS0)
   enzyme: DL-methylmalonyl-CoA racemase, gene not recorded (protein methylmalonyl-CoA racemase subunit); activated by Co2+, Fe2+, succinyl-CoA (allosteric), Mn2+; inhibited by EDTA, acetyl-CoA, coenzyme A, Cd2+, Cu2+, glutaryl-CoA, malonyl-CoA, Zn2+, octanoyl-CoA, propanoyl-CoA, butanoyl-CoA
   enzyme: methylmalonyl-CoA epimerase [Cereibacter sphaeroides], encoded by epi (B8XVS7); cofactors: Co2+
   enzyme: methylmalonyl-CoA epimerase [Homo sapiens], encoded by MCEE (Q96PE7)
   enzyme: methylmalonyl CoA epimerase [Propionibacterium freudenreichii], encoded by GI:18042134 (Q8VQN0); cofactors: Co2+
   enzyme: methylmalonyl-CoA epimerase [Metallosphaera sedula], encoded by Msed_0639 (A4YEG2); cofactors: Mg2+, Ni2+, Co2+
   enzyme: methylmalonyl-CoA epimerase, gene not recorded
7. (R)-methylmalonyl-CoA <=> succinyl-CoA (EC 5.4.99.2; METHYLMALONYL-COA-MUT-RXN)
   enzyme: methylmalonyl-CoA mutase [Propionibacterium freudenreichii], encoded by mutA (P11652) + mutB (P11653); cofactors: adenosylcobalamin
   enzyme: methylmalonyl-CoA mutase [Chloroflexus aurantiacus], encoded by Caur_2509 (A9WI24) + Caur_2508 (A9WI23)
   enzyme: methylmalonyl-CoA mutase [Metallosphaera sedula], encoded by Msed_0638 (A4YEG1) + Msed_2055 (A4YIE3); cofactors: adenosylcobalamin
   enzyme: methylmalonyl-CoA mutase [Homo sapiens], encoded by MUT (P22033); cofactors: adenosylcobalamin; located in mitochondrion
   enzyme: methylmalonyl-CoA mutase [Cereibacter sphaeroides], encoded by mcmA (RHOS4_07790)
   enzyme: methylmalonyl-CoA mutase, gene not recorded (protein methylmalonyl-CoA mutase subunit); cofactors: adenosylcobalamin
   enzyme: methylmalonyl-CoA mutase, gene not recorded
   enzyme: methylmalonyl-CoA mutase [Escherichia coli], encoded by scpA (b2917); cofactors: adenosylcobalamin; inhibited by Mn2+, Zn2+; located in cytosol
8. succinyl-CoA + NADPH + H+ <=> succinate semialdehyde + NADP+ + coenzyme A (EC 1.2.1.76; RXN-8891)
   enzyme: succinyl-CoA reductase [Metallosphaera sedula], encoded by Msed_0709
   enzyme: succinate semialdehyde dehydrogenase [Clostridium kluyveri], encoded by sucD (CKL_3015)
   enzyme: succinyl-CoA reductase [Pyrobaculum neutrophilum], encoded by scr (B1YBY5)
9. H+ + NADPH + succinate semialdehyde => NADP+ + 4-hydroxybutanoate (EC 1.1.1.co; RXN-11002)
   enzyme: succinate semialdehyde reductase (NADPH) [Homo sapiens], encoded by AKR7A2 (O43488)
   enzyme: succinate semialdehyde reductase [Metallosphaera sedula], encoded by ssr (Msed_1424); activated by Zn2+ (allosteric)
   enzyme: succinate semialdehyde reductase (NADPH) [Arabidopsis thaliana], encoded by GLYR1 (At3g25530)
   enzyme: succinate semialdehyde reductase [Homo sapiens], encoded by AKR7A2 (Q8NHP1)
10. 4-hydroxybutanoate + ATP + coenzyme A => 4-hydroxybutanoyl-CoA + AMP + diphosphate (EC 6.2.1.40; RXN-9092)
   enzyme: 4-hydroxybutyryl-CoA synthetase [Metallosphaera sedula], encoded by hbs (Msed_0406)
11. 4-hydroxybutanoyl-CoA => crotonyl-CoA + H2O (EC 4.2.1.120; RXN-8890)
   enzyme: 4-hydroxybutanoyl-CoA dehydratase [Nitrosopumilus maritimus], encoded by Nmar_0207 (A9A1Y2)
   enzyme: 4-hydroxybutyryl-CoA dehydratase [Metallosphaera sedula], encoded by hbd (A4YGC7); cofactors: a [4Fe-4S] iron-sulfur cluster, FAD
   enzyme: 4-hydroxybutyryl-CoA dehydratase [Clostridium aminobutyricum], encoded by abfD (P55792); cofactors: a [4Fe-4S] iron-sulfur cluster, FAD
   enzyme: 4-hydroxybutyryl-CoA dehydratase, gene not recorded (protein 4-hydroxybutyryl-CoA dehydratase subunit); cofactors: FAD, an iron-sulfur cluster
12. H2O + crotonyl-CoA <=> (S)-3-hydroxybutanoyl-CoA (EC 4.2.1.150; RXN-11667)
   enzyme: (S)-3-hydroxybutanoyl-CoA hydro-lyase (crotonoyl-CoA-forming), gene not recorded (protein enoyl-CoA hydratase subunit)
   enzyme: crotonase [Clostridium kluyveri], encoded by crt1 (A5N5C7)
   enzyme: crotonyl-CoA hydratase [Metallosphaera sedula], encoded by Msed_0399 (A4YDS4)
   enzyme: (S)-3-hydroxybutanoyl-CoA hydratase, gene not recorded (protein enoyl-CoA hydratase)
   enzyme: 3-hydroxybutyryl-CoA dehydratase [Clostridium acetobutylicum], encoded by crt (CA_C2712); inhibited by crotonyl-CoA
   enzyme: (S)-3-hydroxybutanoyl-CoA dehydrogenase [Pseudomonas putida], encoded by ech
13. (S)-3-hydroxybutanoyl-CoA + NAD+ <=> acetoacetyl-CoA + NADH + H+ (EC 1.1.1.35; RXN-11662)
   enzyme: (S)-3-hydroxybutanoyl-CoA dehydrogeanse [Methylibium petroleiphilum PM1], encoded by mdpX (A2SP28)
   enzyme: (S)-3-hydroxybutyryl-CoA dehydrogenase [Metallosphaera sedula], encoded by Msed_0399 (A4YDS4)
   enzyme: hydroxybutyryl-coA dehydrogenase [Clostridium acetobutylicum], encoded by hbd (CA_C2708)
   enzyme: (S)-3-hydroxybutyryl-CoA dehydrogenase [Clostridium beijerinckii], encoded by hbd (Q8RMI3)
14. acetoacetyl-CoA + coenzyme A <=> 2 acetyl-CoA (EC 2.3.1.16, 2.3.1.9; ACETYL-COA-ACETYLTRANSFER-RXN)
   enzyme: acetyl-CoA C-acetyltransferase [Pseudomonas simiae], encoded by PS417_10515 (A0A1N7U0F8)
   enzyme: acetyl-CoA acetyltransferase [Homo sapiens], encoded by ACAT1 (P24752); activated by Na+ (allosteric), K+ (allosteric)
   enzyme: acetyl-CoA C-acetyltransferase [Enterococcus faecalis], encoded by mvaE (Q9FD70); inhibited by coenzyme A (competitive)
   enzyme: acetyl-CoA acetyltransferase [Clostridium kluyveri], encoded by thlA1 (A5N3I5); cofactors: L-selenomethionine
   enzyme: acetyl-CoA C-acetyltransferase, gene not recorded (protein acetyl-CoA C-acetyltransferase monomer)
   enzyme: acetyl-CoA acetyltransferase [Cupriavidus necator], encoded by phbA (H16_A1438)
   enzyme: acetyl-CoA C-acetyltransferase [Cupriavidus necator], encoded by bktB (H16_A1445)
   enzyme: acetoacetyl-CoA β-ketothiolase [Metallosphaera sedula], encoded by Msed_0656 (A4YEH9)
   enzyme: acetoacetyl-CoA thiolase, gene not recorded
   enzyme: acetyl-CoA acetyltransferase [Escherichia coli], encoded by atoB (b2224); inhibited by acetoacetyl-CoA; located in cytosol
   enzyme: acetyl-CoA acetyltransferase [Cereibacter sphaeroides], encoded by phaA (Q3IZW1)
   enzyme: acetyl-CoA acetyltransferase [Homo sapiens], encoded by ACAT2 (Q9BWD1)
   enzyme: acetyl-CoA acetyltransferase [Clostridium acetobutylicum], encoded by thl (CA_C2873); inhibited by iodoacetamide, 5,5'-dithio-bis-2-nitrobenzoate, coenzyme A (competitive), ATP, butanoyl-CoA; located in cytosol
   enzyme: acetyl-CoA C-acetyltransferase [Methylibium petroleiphilum PM1], encoded by Mpe_A3367 (A2SL81)
   enzyme: acetyl-CoA acetyltransferase [Saccharomyces cerevisiae], encoded by ERG10 (YPL028W); located in cytoplasm
   enzyme: acetyl-CoA acetyltransferase [Arabidopsis thaliana], encoded by AACT2, AACT1
   enzyme: acetyl-CoA acetyltransferase [Methanothermococcus thermolithotrophicus], encoded by mvaE (A0A384E138)
15. a [biotin carboxyl-carrier-protein dimer]-N6-biotinyl-L-lysine + hydrogencarbonate + ATP => phosphate + a [carboxyl-carrier protein dimer]-N6-carboxybiotinyl-L-lysine + ADP + H+ (EC 6.3.4.14; BIOTIN-CARBOXYL-RXN)
   enzyme: biotin carboxylase [Arabidopsis thaliana], encoded by CAC2 (At5g35360)
   enzyme: biotin carboxylase [Homo sapiens], encoded by ACC1 (Q13085); located in cytoskeleton, cytosol, mitochondrion, cytoplasm, nucleolus
   enzyme: biotin carboxylase [Homo sapiens], encoded by ACC2 (O00763); located in membrane, mitochondrion, nucleus, cytoplasm
   enzyme: biotin carboxylase [Chloroflexus aurantiacus], encoded by accC (A9W9X0)
   enzyme: biotin carboxylase [Escherichia coli], encoded by accC (b3256); inhibited by phosphonoacetate (competitive), phosphonoacetate (noncompetitive), biotin (noncompetitive); located in cytosol
   enzyme: biotin carboxylase [Acidianus brierleyi], encoded by accB (Q877I4) + accC (Q877I5) + pccB (Q877I3)
   enzyme: biotin carboxylase [Metallosphaera sedula], encoded by Msed_1375 (A4YGI1) + Msed_0148 (A4YD23) + Msed_0147 (A4YD22)
   follows step 16
16. acetyl-CoA + a [carboxyl-carrier protein dimer]-N6-carboxybiotinyl-L-lysine => malonyl-CoA + a [biotin carboxyl-carrier-protein dimer]-N6-biotinyl-L-lysine (EC 2.1.3.15; RXN0-5055)
   enzyme: acetyl-CoA carboxylase [Arabidopsis thaliana], encoded by ACCD (AtCg00500) + CAC3 (At2g38040); located in chloroplast
   enzyme: biotin carboxylase [Homo sapiens], encoded by ACC2 (O00763); located in membrane, mitochondrion, nucleus, cytoplasm
   enzyme: acetyl/propionyl-coa carboxylase alpha chain [Mycobacterium tuberculosis], encoded by accD6 (Rv2247) + accA3 (Rv3285)
   enzyme: acetyl-CoA carboxyltransferase [Chloroflexus aurantiacus], encoded by accD (Caur_1648) + accA (A9WBQ8)
   enzyme: acetyl-CoA carboxylase [Homo sapiens], encoded by ACC1 (Q13085); located in cytoskeleton, cytosol, mitochondrion, cytoplasm, nucleolus
   enzyme: acetyl CoA carboxytransferase [Acidianus brierleyi], encoded by accB (Q877I4) + accC (Q877I5) + pccB (Q877I3); activated by Mg2+ (allosteric); inhibited by (R)-methylmalonyl-CoA, succinyl-CoA, coenzyme A, malonyl-CoA
   enzyme: acetyl-CoA carboxyltransferase [Escherichia coli], encoded by accA (b0185) + accD (b2316); inhibited by dethiobiotin (noncompetitive), an acyl-[acyl-carrier protein], moiramide B (competitive), a pyrrolidine dione; located in cytosol
   enzyme: acetyl-CoA carboxytransferase [Metallosphaera sedula], encoded by Msed_1375 (A4YGI1) + Msed_0148 (A4YD23) + Msed_0147 (A4YD22)
   follows step 14
17. malonyl-CoA + NADPH + H+ <=> 3-oxopropanoate + coenzyme A + NADP+ (EC 1.2.1.75; RXN-8963)
   enzyme: malonyl-CoA reductase [Sulfolobus tokodaii], encoded by mcr (STK_21710); activated by Mg2+ (allosteric), dithioerythritol (allosteric); inhibited by iodoacetamide
   enzyme: malonate semialdehyde:NADP+ oxidoreductase (malonate semialdehyde-forming) [Chloroflexus aurantiacus], encoded by mcr (A9WIU3); activated by Ca2+ (allosteric), Fe2+ (allosteric), Mg2+ (allosteric)
   enzyme: malonyl-coenzyme A reductase [Metallosphaera sedula], encoded by Msed_0709
18. hydrogencarbonate + H+ <=> CO2 + H2O (EC 4.2.1.1; RXN0-5224)
   enzyme: β-carbonic anhydrase [Flaveria bidentis], encoded by CA3 (Q84Y09); cofactors: Zn2+
   enzyme: carbonic anhydrase [Methanothermobacter thermautotrophicus], encoded by cab (Q50565); cofactors: Zn2+
   enzyme: carbonic anhydrase [Escherichia coli], encoded by can (b0126); cofactors: Zn2+; located in cytosol
   enzyme: carbonate dehydratase [Arabidopsis thaliana], encoded by CA1 (At3g01500); located in chloroplast
   enzyme: carbonic anhydrase [Homo sapiens], encoded by CA1 (P00915); located in extracellular space, cytoplasm
   enzyme: carbonic anhydrase [Escherichia coli], encoded by cynT (b0339); cofactors: Zn2+; inhibited by acetazolamide, cyanate; located in cytosol
   enzyme: carbonate dehydratase [Zea mays], encoded by CA2
   enzyme: carbonate dehydratase [Parasynechococcus marenigrum WH 8102], encoded by ndhA (SYNW2274), ndhB (SYNW1873), ndhC (SYNW0207), ndhE (Q7U405), ndhH (SYNW2299), ndhI (SYNW2273), ndhJ (SYNW0209), ndhK (SYNW0208), ndhL (SYNW1521), ndhM (SYNW2258), ndhN (SYNW2066); located in thylakoid membrane
   enzyme: carbonate dehydratase [Parasynechococcus marenigrum WH 8102], encoded by ndhG (Q7U404); located in inner membrane (sensu Gram-negative Bacteria)
   enzyme: carbonate dehydratase [Parasynechococcus marenigrum WH 8102], encoded by ndhO (SYNW2219); located in thylakoid membrane, inner membrane (sensu Gram-negative Bacteria)
   enzyme: carbonate dehydratase [Parasynechococcus marenigrum WH 8102], encoded by ndhD4 (Q7U5J4), ndhF4 (Q7U5J3); located in membrane
   enzyme: carbonate dehydratase [Parasynechococcus marenigrum WH 8102], encoded by cupB (Q7U5J5)

Genes (99): rutE, ydfG, Msed_1993, mcr, pydE, Msed_1456, pcs, FOX2, Msed_2001, acr, yhdH, Msed_1375, Msed_0148, Msed_0147, pccA, pccB, Caur_3435, Caur_2034, PCCA, Pcca, Pccb, accB, accC, PCCB, mcee, epi, MCEE, GI:18042134, Msed_0639, mutA, mutB, Caur_2509, Caur_2508, Msed_0638, Msed_2055, MUT, mcmA, scpA, Msed_0709, sucD, scr, AKR7A2, ssr, GLYR1, hbs, Nmar_0207, hbd, abfD, crt1, Msed_0399, crt, ech, mdpX, PS417_10515, ACAT1, mvaE, thlA1, phbA, bktB, Msed_0656, atoB, phaA, ACAT2, thl, Mpe_A3367, ERG10, AACT2, AACT1, CAC2, ACC1, ACC2, ACCD, CAC3, accD6, accA3, accD, accA, CA3, cab, can, CA1, cynT, CA2, ndhA, ndhB, ndhC, ndhE, ndhG, ndhH, ndhI, ndhJ, ndhK, ndhL, ndhM, ndhN, ndhO, ndhD4, ndhF4, cupB

Identifier: PWY-5789
Synonyms: 3-hydroxypropanoate/4-hydroxybutanate cycle,3-HP/4-HB cycle,3-hydroxypropionate/4-hydroxybutyrate cycle
Pathway class: Autotrophic CO2 Fixation
Expected taxonomic range: Crenarchaeota
